nlk1 (ZFIN:ZDB-GENE-040701-1)
Organism: Danio rerio
Type: Gene Ontology causal activity model

Annotated activities:
- nlk1 acts causally upstream of or within negative regulation of Notch signaling pathway [PMID 20118921]
- nlk1 acts causally upstream of or within positive regulation of neurogenesis [PMID 20118921]
- nlk1 acts causally upstream of or within positive regulation of Wnt signaling pathway [PMID 15151990]